# Cerotic acid
KEGG compound C21931
Also called: Hexacosanoic acid

## Properties
Formula: C26H52O2
Exact mass: 396.3967
Mol weight: 396.69

## Classification
Lipids > FA  Fatty acyls > FA01 Fatty Acids and Conjugates > FA0101 Straight chain fatty acids

## Cross-references
CAS: 506-46-7
PubChem: 376218964
LIPIDMAPS: LMFA01010026
PDB-CCD: 7PO[PDBj]
